Reactions and enzymes of one metabolic pathway
1. malonyl-CoA + arachidonoyl-CoA + H+ = (7Z,10Z,13Z,16Z)-3-oxodocosatetraenoyl-CoA + coenzyme A + CO2
   enzyme:  (EC 2.3.1)
   note: natural substrates
   ids: MetaCyc RXN-16079
2. (3R,7Z,10Z,13Z,16Z)-3-hydroxydocosatetraenoyl-CoA + NADP+ = (7Z,10Z,13Z,16Z)-3-oxodocosatetraenoyl-CoA + NADPH + H+
   enzyme: very-long-chain 3-oxoacyl-CoA reductase (EC 1.1.1.330) [Homo sapiens HSD17B12; Mus musculus Hsd17b12; Saccharomyces cerevisiae S288C IFA38; Arabidopsis thaliana KCR1]
   note: natural substrates
   ids: MetaCyc RXN-16112
3. (3R,7Z,10Z,13Z,16Z)-3-hydroxydocosatetraenoyl-CoA = (2E,7Z,10Z,13Z,16Z)-docosapentaenoyl-CoA + H2O
   enzyme: very-long-chain (3R)-3-hydroxyacyl-CoA dehydratase (EC 4.2.1.134) [Homo sapiens HACD1, HACD2, HACD3, HACD4; Mus musculus Hacd1, Hacd2, Hacd3, Hacd4; Saccharomyces cerevisiae S288C PHS1; Arabidopsis thaliana PAS2]
   note: natural substrates
   ids: MetaCyc RXN-16113
4. adrenoyl-CoA + NADP+ = (2E,7Z,10Z,13Z,16Z)-docosapentaenoyl-CoA + NADPH + H+
   enzyme: very-long-chain enoyl-CoA reductase (EC 1.3.1.93) [Homo sapiens TECR; Mus musculus Tecr; Saccharomyces cerevisiae S288C TSC13; Arabidopsis thaliana ECR]
   note: natural substrates
   ids: MetaCyc RXN-16114
5. adrenoyl-CoA + dioxygen + ferrocytochrome b5 + H+ = (4Z,7Z,10Z,13Z,16Z)-docosapentaenoyl-CoA + H2O + ferricytochrome b5
   enzyme:  (EC 1.14.19)
   note: natural substrates, protein
   ids: MetaCyc RXN-17118
Gene names in square brackets are Swiss-Prot proteins with that EC number.

Pathway: (4Z,7Z,10Z,13Z,16Z)-docosa-4,7,10,13,16-pentaenoate biosynthesis II (4-desaturase) (MetaCyc pathway; reactions matched in BKMS-react)